A KEGG ortholog group

Functional classification
KEGG Orthology (KO) > Brite Hierarchies > Viral protein families > Viral proteins
KEGG Orthology (KO) > Brite Hierarchies > Viral protein families > Viral fusion proteins
Viral proteins > +ssRNA viruses > Rubella virus
Viral fusion proteins > Class II fusion proteins > Matonaviridae

This ortholog is Rubivirus structral polyprotein.
KEGG ortholog K24860
Symbol: p110

References
Vidgren G et al. Nucleotide sequence of the genes coding for the membrane glycoproteins E1 and E2 of rubella virus. J Gen Virol 68 ( Pt 9):2347-57 (1987) PMID:3655744
